# Retro-Ocular Headache
Organism: Homo sapiens
Source: DisGeNet, disease

Members (5):
CSF3, GNRH1, IFNA2, IL6, OXT